Heme O biosynthesis in Shewanella sediminis (strain HAW-EB3)

Class: Porphyrin-containing compound metabolism

Sub-pathway: heme O from protoheme
Step 1 of 1: Protoheme IX farnesyltransferase, gene cyoE (Ssed_0190), UniProt A8FPN0, EC 2.5.1.141
  heme b + (2E,6E)-farnesyl diphosphate + H2O = Fe(II)-heme o + diphosphate [RHEA:28070]
  Location: Cell inner membrane; Multi-pass membrane protein
  Function: Converts heme B (protoheme IX) to heme O by substitution of the vinyl group on carbon 2 of heme B porphyrin ring with a hydroxyethyl farnesyl side group.
  Evidence for the pathway: by sequence model
